# cgt-3, Protein CGT-3 (Caenorhabditis elegans)

Lipid-related gene in the LIPID MAPS Proteome Database (LMP007943). Gene ID 174001. UniProt Q21054.

Synonyms: CELE_F59G1.1
EC Number: 2.4.1.80
Catalytic Activity: UDP-glucose + N-acylsphingosine = UDP + D- glucosyl-N-acylsphingosine. {ECO:0000269 PubMed:21325339}.
Disruption Phenotype: Reduced brood size. Reduced glucosyl- ceramide content and expression at cell surface. Increased expression of sphingomyelins and sphingomyelin clustering at cell surface. Loss of function in the germline leads to defects in oocyte formation and early embryonic divisions and shortened body length. Loss of function in somatic cells may lead to L1 arrest. {ECO:0000269 PubMed:21325339}.
Function: Catalyzes the first glycosylation step in glycosphingolipid biosynthesis, the transfer of glucose to ceramide. Seems to be the major active form in the nematode. {ECO:0000269 PubMed:21325339}.
Pathway: Lipid metabolism; sphingolipid metabolism. {ECO:0000269 PubMed:21325339}.
Similarity: Belongs to the glycosyltransferase 2 family. {ECO:0000305}.
Subcellular Location: Membrane {ECO:0000305}; Multi-pass membrane protein {ECO:0000305}.
KEGG pathways: Metabolic pathways; Sphingolipid metabolism
Reactome pathways: Glycosphingolipid metabolism; Sphingolipid metabolism
GO function: ceramide glucosyltransferase activity (IEA)
GO process: sphingolipid metabolic process (IEA)
GO component: integral component of membrane (IEA); plasma membrane (IDA)
Domains: Ceramide glucosyltransferase; Nucleotide-diphospho-sugar transferases